Regulation of hypoxic/oxidative stress enabled by serpini1 (D. rerio)
Organism: Danio rerio
Type: Gene Ontology causal activity model

Activities:
1. activity of serpini1 [mutant phenotype: PMID 33737878]
   is causally upstream of or within response to oxidative stress [mutant phenotype: PMID 33737878]

Gene products: serpini1